Relations of Homo sapiens TTBK1 in Comparative Toxicogenomics Database, through Pathway Commons

TTBK1 is affected by Cuprizon [PMID 34122009]; N(alpha)-methyl-L-tryptophan [PMID 31054353]; S-(1,2-dichlorovinyl)-L-cysteine [PMID 35811015]; acrylamide [PMID 32763439]; aflatoxin B1 [PMID 30157460]; benzo[a]pyrene [PMID 27901495, 32234424]; benzo[e]pyrene [PMID 30157460]; bisphenol A [PMID 31601247]; bisphenol F [PMID 31601247]; caffeine [PMID 35688186]; clozapine [PMID 34122009]; crocidolite asbestos [PMID 29523930]; dicrotophos [PMID 28302478]; ethylparaben [PMID 37690743]; fulvestrant [PMID 31601247]; haloperidol [PMID 34122009]; lipopolysaccharide [PMID 35811015]; methapyrilene [PMID 30157460]; sunitinib [PMID 31533062]; triclosan [PMID 30510588]; urethane [PMID 28818685]; valproic acid [PMID 29154799].